Pathway figure: Hereditary Hemochromatosis and Transferrin Receptor 2
Paper: Hereditary Hemochromatosis and Transferrin Receptor 2. Juxing Chen, et al. Biochim Biophys Acta. ;1820(3):256-263. PMC3234335, Figure 1
Text mining of the figure suggests these Homo sapiens genes: TF, BMP6, IL6, HFE, IL6R, TFR2, STAT3, SMAD4, SMAD5, SMAD1, HAMP

Caption: Elevation of interleukin 6 (IL6) during inflammation stimulates hepcidin transcription through binding to the IL6-receptor (IL6R)-gp130 complex, which stimulates signaling through the phosphorylation of JAK leading to the phosphorylation of STAT3. The phosphorylated STAT3 dimer binds to two identified BMP responsive elements in the promoter region of hepcidin stimulating transcription. Elevation of iron levels in the body leads to the upregulation of BMP6 and Tf-saturation. BMP6 signals through binding to hemojuvelin (HJV), BMP receptors and neogenin (Neo) and signals through the SMAD4/SMAD1/5/8 pathway to stimulate hepcidin expression. Two BMP responsive elements in the promoter region of hepcidin have been identified. Less is known about the Tf-TfR2-HFE signaling pathway (see text). Mutations in HFE result in a blunted pSMAD response. The p38 MAPK-ERK1/2 signaling pathway is proposed to mediate this response.
